Cloxyquin (USAN)
KEGG drug D03572
Also called: Cloxiquine (INN)

Properties
  Formula: C9H6ClNO
  Exact mass: 179.0138
  Mol weight: 179.60

Efficacy
  Antibacterial

Cross-references
  CAS: 130-16-5
  PubChem: 17397688
  PDB-CCD: HZQ[PDBj]
  LigandBox: D03572
  J-GLOBAL: J2.942D
